Ganglioside GT1b alpha(d20:1(4E))

SwissLipids class SLM:000758604.
Synonyms: beta-D-galactosyl-(1->3)-[N-acetyl-alpha-neuraminosyl-(2->6)]-N-acetyl-beta-galactosaminyl-(1->4)-[N-acetyl-alpha-neuraminosyl-(2->8)-N-acetyl-alpha-neuraminosyl-(2->3)]-beta-D-galactosyl-(1->4)-beta-D-glucosyl-(1<->1')-ceramide(d20:1(4E))(3-)
Parent class: beta-D-galactosyl-(1->3)-[N-acetyl-alpha-neuraminosyl-(2->6)]-N-acetyl-beta-galactosaminyl-(1->4)-[N-acetyl-alpha-neuraminosyl-(2->8)-N-acetyl-alpha-neuraminosyl-(2->3)]-beta-D-galactosyl-(1->4)-beta-D-glucosyl-(11')-ceramide(3-)
Formula: C80H131N5O47R
SMILES: [C@@]1(O[C@H]2[C@H]([C@H](O[C@H]([C@@H]2O)O[C@@H]3[C@H](O[C@@H](OC[C@@H]([C@@H](/C=C/CCCCCCCCCCCCCCC)O)NC(=O)*)[C@@H]([C@H]3O)O)CO)CO)O[C@H]4[C@@H]([C@H]([C@@H](O)[C@H](O4)CO[C@]5(O[C@]([C@@H]([C@H](C5)O)NC(C)=O)([C@@H]([C@@H](CO)O)O)[H])C([O-])=O)O[C@@H]6O[C@@H]([C@@H]([C@@H]([C@H]6O)O)O)CO)NC(C)=O)(O[C@]([C@H](NC(=O)C)[C@H](C1)O)([C@@H]([C@H](O[C@]7(O[C@]([C@@H]([C@H](C7)O)NC(C)=O)([C@@H]([C@@H](CO)O)O)[H])C([O-])=O)CO)O)[H])C([O-])=O
ChEBI: CHEBI:142074
Lipid structures in the class: 85